Protoporphyrin-IX biosynthesis in Chlorobium phaeobacteroides (strain DSM 266 / SMG 266 / 2430)

Class: Porphyrin-containing compound metabolism

Sub-pathway: 5-aminolevulinate from L-glutamyl-tRNA(Glu)
Step 1 of 2: Glutamyl-tRNA reductase, gene hemA (Cpha266_1795), UniProt A1BHD5, EC 1.2.1.70
  (S)-4-amino-5-oxopentanoate + tRNA(Glu) + NADP(+) = L-glutamyl-tRNA(Glu) + NADPH + H(+) [RHEA:12344]
  Function: Catalyzes the NADPH-dependent reduction of glutamyl-tRNA(Glu) to glutamate 1-semialdehyde (GSA).
  Evidence for the pathway: by sequence model
Step 2 of 2: Glutamate-1-semialdehyde 2,1-aminomutase, gene hemL (Cpha266_2557), UniProt A1BJG8, EC 5.4.3.8
  (S)-4-amino-5-oxopentanoate = 5-aminolevulinate [RHEA:14265]
  Cofactors: pyridoxal 5'-phosphate
  Location: Cytoplasm
  Evidence for the pathway: by sequence model

Sub-pathway: coproporphyrinogen-III from 5-aminolevulinate
Step 2 of 4: Porphobilinogen deaminase, gene hemC (Cpha266_1796), UniProt A1BHD6, EC 2.5.1.61
  4 porphobilinogen + H2O = hydroxymethylbilane + 4 NH4(+) [RHEA:13185]
  Cofactors: dipyrromethane
  Evidence for the pathway: by sequence model
Step 4 of 4: Uroporphyrinogen decarboxylase, gene hemE (Cpha266_0174), UniProt A1BCW4, EC 4.1.1.37
  uroporphyrinogen III + 4 H(+) = coproporphyrinogen III + 4 CO2 [RHEA:19865]
  Location: Cytoplasm
  Evidence for the pathway: by sequence model
